MNXR123038: RXN-9864.c

Reaction: 2-methyl-4-chlorophenol (MNXM10180) + CO2 (MNXM13) + H(+) (MNXM1) + succinate (MNXM25) + glyoxylate (MNXM69) = (4-chloro-2-methylphenoxy)acetic acid (MNXM13571) + 2-oxoglutarate (MNXM1368744) + O2 (MNXM735438)
Mass and charge balanced.
Compounds:
- 2-methyl-4-chlorophenol (MNXM10180; chebi:1800), C7H7ClO, charge 0, SMILES CC1=CC(Cl)=CC=C1O
- CO2 (MNXM13; chebi:16526), CO2, charge 0, SMILES O=C=O
- H(+) (MNXM1; mnx:PROTON), H, charge 1, SMILES [H+]
- succinate (MNXM25; chebi:30031), C4H4O4, charge -2, SMILES O=C([O-])CCC(=O)[O-]
- glyoxylate (MNXM69; chebi:36655), C2HO3, charge -1, SMILES O=CC(=O)[O-]
- (4-chloro-2-methylphenoxy)acetic acid (MNXM13571; chebi:50099), C9H9ClO3, charge 0, SMILES CC1=CC(Cl)=CC=C1OCC(=O)O
- 2-oxoglutarate (MNXM1368744; chebi:16810), C5H4O5, charge -2, SMILES O=C([O-])CCC(=O)C(=O)[O-]
- O2 (MNXM735438; chebi:15379), O2, charge 0, SMILES O=O
EC numbers: 1.14.11; 1.14.11.-

The same reaction in each source database:
- MetaCyc RXN-9864: 4-chloro-2-methylphenoxyacetate + 2-oxoglutarate + dioxygen => 2-methyl-4-chlorophenol + glyoxylate + succinate + CO2
- ModelSEED rxn25896 (RXN-9864.c): O2 + 2-Oxoglutarate + MCPA = CO2 + Succinate + Glyoxalate + 4-Chloro-2-methylphenol
